Drug: Quinupristin and dalfopristin
KEGG drug D00854
Also called: Synercid (TN)

Properties
  Formula: C53H67N9O10S. C34H50N4O9S
  Exact mass: 1711.8030
  Mol weight: 1713.07
  Component: Quinupristin, Dalfopristin

Efficacy
  Antibacterial, Protein biosynthesis inhibitor

Diseases
  Infections caused by Staphylococcus aureus, methicillin susceptible

Interactions
  CYP inhibition: CYP3A4

Class
  Metabolizing enzyme inhibitor
  DG02852  CYP3A/CYP3A4 inhibitor
  DG01522  CYP3A4 inhibitor

Classification
  Anatomical Therapeutic Chemical (ATC) classification > J ANTIINFECTIVES FOR SYSTEMIC USE > J01 ANTIBACTERIALS FOR SYSTEMIC USE > J01F MACROLIDES, LINCOSAMIDES AND STREPTOGRAMINS > J01FG Streptogramins > J01FG02 Quinupristin/dalfopristin
  Drug groups > Metabolizing enzyme inhibitor > DG02852  CYP3A/CYP3A4 inhibitor > DG01522  CYP3A4 inhibitor
  Antimicrobials > Antibacterials > Protein biosynthesis inhibitor > Streptogramin
  Antimicrobials abbreviations > Antibacterials > Protein biosynthesis inhibitor > Streptogramin
  New drug approvals in the USA [br08319.html] > New molecular entities and new therapeutic biological products
  New drug approvals in Japan [br08318.html] > Drugs with new active ingredients
  New drug approvals in the USA, Europe and Japan [br08328.html] > Approval dates by FDA, EMA and PMDA
  Drug metabolizing enzymes and transporters [br08309.html] > Drug metabolizing enzymes

Comment
  Same as: C08034
  ATC code: J01FG02

Cross-references
  CAS: 126602-89-9
  PubChem: 7847919
  ChEBI: 8733
  LigandBox: D00854
  J-GLOBAL: J508.358C
